ammonia assimilation cycle III

Source: MetaCyc pathway diagram

Identifier: AMMASSIM-PWY

Processes:
1. NADPH + H+ + 2-oxoglutarate + gln => 2 glu + NADP+
   catalysed by: GltA; glutamate synthase (GltD, GltB) (needs or is activated by FAD, FMN) (inhibited by met, 6-diazo-5-oxonorleucine); glutamate synthase (GltA, GltB) (needs or is activated by FAD, FMN) (inhibited by NADP+, met, Mg2+, Mn2+, Ca2+, L-methionine sulfone)
2. glu + ATP + ammonium => ADP + gln + phosphate + H+
   catalysed by: glutamine synthetase, type II; glutamine synthetase, type IV; glutamine synthetase, type II (octamer); GlnA (needs or is activated by Mn2+) (inhibited by D,L-cyclohexanephosphinothricin, AMP, carbamoyl phosphate, D,L-α-methylphosphinothricin, L-methionine-D,L-sulphoximine, his, CTP, gly, D,L- γ-hydroxyphosphinothricin, ala, 2-amino-3-(phosphomethylphosphinyl)propanoate, D-glucosamine 6-phosphate, L-phosphinothricin, trp, ser, γ-methylphosphinothricin); glutamine synthetase; GluN; GlnN; glutamine synthetase, type II (tetramer); GlnA; GlnT; GS1
